# Glycerol-3-phosphate acyltransferase (plsB, PA3673); also called GPAT

Organism: Pseudomonas aeruginosa PAO1
Location: Cell inner membrane; Peripheral membrane protein; Cytoplasmic side
General function: Involved in transferase activity, transferring acyl groups
Specific function: Catalyzes the transfer of an acyl group from acyl-ACP to glycerol-3-phosphate (G3P) to form lysophosphatidic acid (LPA). This enzyme can utilize either acyl-CoA or acyl-ACP as the fatty acyl donor

## Reactions
Glycerol 3-phosphate + Acyl-CoA <=> 1-Acyl-sn-glycerol 3-phosphate + Coenzyme A
Acyl-[acyl-carrier protein] + Glycerol 3-phosphate <=> 1-Acyl-sn-glycerol 3-phosphate + Acyl-carrier protein
acyl-[acp] + Glycerol 3-phosphate => a holo-[acyl-carrier protein] + LPA(18:0/0:0)
Glycerol 3-phosphate + acyl-[acp] => a holo-[acyl-carrier protein]? + LPA(18:1(9Z)/0:0)
a long-chain acyl-CoA + Glycerol 3-phosphate => a 1-acyl-sn-glycerol-3-phosphate + Coenzyme A
Glycerol 3-phosphate + cis-hexadec-9-enoyl-[acyl-carrier protein] (n-C16:1) => 1-Hexadec-9-enoyl-sn-glycerol 3-phosphate + acyl carrier protein
Glycerol 3-phosphate + cis-octadec-11-enoyl-[acyl-carrier protein] (n-C18:1) => 1-Octadec-11-enoyl-sn-glycerol 3-phosphate + acyl carrier protein
Glycerol 3-phosphate + cis-tetradec-7-enoyl-[acyl-carrier protein] (n-C14:1) => 1-Tetradec-7-enoyl-sn-glycerol 3-phosphate + acyl carrier protein
Glycerol 3-phosphate + Myristoyl-ACP (n-C14:0ACP) => 1-Tetradecanoyl-sn-glycerol 3-phosphate + acyl carrier protein
Glycerol 3-phosphate + Octadecanoyl-ACP (n-C18:0ACP) => 1-Octadecanoyl-sn-glycerol 3-phosphate + acyl carrier protein
Glycerol 3-phosphate + Palmitoyl-ACP (n-C16:0ACP) => 1-hexadecanoyl-sn-glycerol 3-phosphate + acyl carrier protein

## Metabolites
1-Dodecanoyl-sn-glycerol 3-phosphate; 1-Hexadec-9-enoyl-sn-glycerol 3-phosphate; 1-hexadecanoyl-sn-glycerol 3-phosphate; 1-Octadec-11-enoyl-sn-glycerol 3-phosphate; 1-Octadecanoyl-sn-glycerol 3-phosphate; 1-Tetradec-7-enoyl-sn-glycerol 3-phosphate; 1-Tetradecanoyl-sn-glycerol 3-phosphate; Coenzyme A; Glycerol 3-phosphate; LPA(18:0/0:0); LPA(18:1(9Z)/0:0); Octadecenoyl-CoA (N-C18:1CoA)

## Gene Ontology
Function: acyltransferase activity; catalytic activity; glycerol-3-phosphate O-acyltransferase activity; O-acyltransferase activity; transferase activity; transferase activity, transferring acyl groups; transferase activity, transferring acyl groups other than amino-acyl groups
Process: metabolic process; organophosphate metabolic process; phospholipid biosynthetic process; phospholipid metabolic process